Receptor: SLC17A7
Organism: Homo sapiens
Protein name: Vesicular glutamate transporter 1

Ligands in cell-cell communication lists:
RIMS1 (Regulating synaptic membrane exocytosis protein 1): listed by CellTalkDB, EMBRACE (via LIANA), LIANA consensus, LRdb, OmniPath ligrecextra, Ramilowski 2015, iTALK; putative; PMID 32196115